Rotenone (part 7 of 7)
Homo sapiens, Comparative Toxicogenomics Database, MeSH D012402

- Rotenone inhibits the reaction [Ritonavir results in increased positive regulation of reactive oxygen species biosynthetic process], in Human Umbilical Vein Endothelial Cells (PMID 26968795)
- Rotenone inhibits the reaction [sodium arsenite results in increased positive regulation of reactive oxygen species biosynthetic process], in U937 Cells (PMID 28703385)
- Rotenone results in increased positive regulation of reactive oxygen species biosynthetic process, in HL-60 Cells, Mitochondria (PMID 25163676)
- Rotenone results in increased positive regulation of reactive oxygen species biosynthetic process, in Neuroepithelial Cells, Cell Line, Tumor (PMID 25693864)
- Rotenone results in increased positive regulation of reactive oxygen species biosynthetic process, in Neural Stem Cells, Cell Line, Tumor (PMID 26276080, 28774849, 30141137)
- Rotenone results in increased positive regulation of reactive oxygen species biosynthetic process, in HL-60 Cells (PMID 24307199)
- Rotenone results in increased positive regulation of reactive oxygen species biosynthetic process, in HEK293 Cells (PMID 28348719)
- Rotenone results in increased positive regulation of reactive oxygen species biosynthetic process, in Neural Stem Cells, Cell Line, Tumor, Mitochondria (PMID 31926197)
- [Rotenone results in increased positive regulation of reactive oxygen species biosynthetic process] which results in increased abundance of Reactive Oxygen Species, in Cell Line, Tumor, Mitochondria (PMID 32392329)
- [Rotenone results in increased positive regulation of reactive oxygen species biosynthetic process] which results in increased abundance of Reactive Oxygen Species, in Cell Line, Tumor (PMID 32913905)
- skullcapflavone II inhibits the reaction [[Rotenone results in increased positive regulation of reactive oxygen species biosynthetic process] which results in increased abundance of Reactive Oxygen Species], in Cell Line, Tumor (PMID 32913905)
- Rotenone inhibits the reaction [sodium arsenite results in increased positive regulation of release of cytochrome c from mitochondria], in U937 Cells (PMID 28703385)
- geraniol inhibits the reaction [Rotenone results in increased positive regulation of response to endoplasmic reticulum stress], in Neural Stem Cells, Cell Line, Tumor (PMID 30141137)
- MIR384 mRNA promotes the reaction [Rotenone results in increased positive regulation of response to endoplasmic reticulum stress], in Neural Stem Cells, Cell Line, Tumor (PMID 26864693)
- [MIR384 mRNA results in decreased expression of HSPA5 protein] promotes the reaction [Rotenone results in increased positive regulation of response to endoplasmic reticulum stress], in Neural Stem Cells, Cell Line, Tumor (PMID 26864693)
- Rotenone results in increased positive regulation of response to endoplasmic reticulum stress, in Neural Stem Cells, Cell Line, Tumor (PMID 26864693, 30141137)
- NFE2L1 protein affects the reaction [Rotenone results in increased proteasome assembly], in Neurons, Cell Line, Tumor (PMID 27345029)
- Rotenone results in increased proteasome assembly, in Neurons, Cell Line, Tumor (PMID 27345029)
- benzyloxycarbonylleucyl-leucyl-leucine aldehyde promotes the reaction [Rotenone results in increased protein lipidation], in Neurons, Cell Line, Tumor (PMID 32001317)
- benzyloxycarbonylleucyl-leucyl-leucine aldehyde promotes the reaction [Rotenone results in increased protein lipidation], in Neurons, Cell Line, Tumor, Mitochondria (PMID 32001317)
- Chloroquine promotes the reaction [Rotenone results in increased protein lipidation], in Neurons, Cell Line, Tumor (PMID 32001317)
- Chloroquine promotes the reaction [Rotenone results in increased protein lipidation], in Neurons, Cell Line, Tumor, Mitochondria (PMID 32001317)
- DNM1L protein affects the reaction [Rotenone results in increased protein lipidation], in Neurons, Cell Line, Tumor, Mitochondria (PMID 32001317)
- FUNDC1 protein affects the reaction [Rotenone results in increased protein lipidation], in Neurons, Cell Line, Tumor, Mitochondria (PMID 32001317)
- Rotenone results in increased protein lipidation, in Neurons, Cell Line, Tumor (PMID 32001317)
- Rotenone results in increased protein lipidation, in Neurons, Cell Line, Tumor, Mitochondria (PMID 32001317)
- geraniol inhibits the reaction [Rotenone results in decreased protein lipidation involved in autophagosome assembly], in Neural Stem Cells, Cell Line, Tumor (PMID 30141137)
- polydatin inhibits the reaction [Rotenone results in decreased protein lipidation involved in autophagosome assembly], in Neural Stem Cells, Cell Line, Tumor (PMID 31926197)
- Rotenone results in decreased protein lipidation involved in autophagosome assembly, in Neural Stem Cells, Cell Line, Tumor (PMID 30141137, 31926197)
- PARK7 protein inhibits the reaction [[Rotenone affects protein nitrosylation] which results in increased abundance of 3-nitrotyrosine], in Substantia Nigra, Dopaminergic Neurons (PMID 29649621)
- ATG5 protein affects the reaction [kaempferol inhibits the reaction [Rotenone results in increased protein oxidation]], in Neurons, Cell Line, Tumor, Mitochondria (PMID 20594614)
- kaempferol inhibits the reaction [Rotenone results in increased protein oxidation], in Neurons, Cell Line, Tumor, Mitochondria (PMID 20594614)
- NFE2L1 protein affects the reaction [Rotenone results in increased protein oxidation], in Neurons, Cell Line, Tumor (PMID 27345029)
- Rotenone results in increased protein oxidation, in Neurons, Cell Line, Tumor, Mitochondria (PMID 20594614)
- Rotenone results in increased protein oxidation, in Neurons, Cell Line, Tumor (PMID 27345029)
- DNM1L protein affects the reaction [[Rotenone affects protein targeting to mitochondrion] which affects the localization of PINK1 protein], in Neurons, Cell Line, Tumor, Mitochondria (PMID 32001317)
- DNM1L protein affects the reaction [[Rotenone affects protein targeting to mitochondrion] which affects the localization of PRKN protein], in Neurons, Cell Line, Tumor, Mitochondria (PMID 32001317)
- Rotenone affects protein targeting to mitochondrion, in Neurons, Cell Line, Tumor, Mitochondria (PMID 32001317)
- [Rotenone affects protein targeting to mitochondrion] which affects the localization of PINK1 protein, in Neurons, Cell Line, Tumor, Mitochondria (PMID 32001317)
- [Rotenone affects protein targeting to mitochondrion] which affects the localization of PRKN protein, in Neurons, Cell Line, Tumor, Mitochondria (PMID 32001317)
- NFE2L1 protein affects the reaction [Rotenone results in increased protein ubiquitination], in Neurons, Cell Line, Tumor (PMID 27345029)
- Rotenone results in increased protein ubiquitination, in Neurons, Cell Line, Tumor (PMID 27345029)
- 2-(4-morpholinyl)-8-phenyl-4H-1-benzopyran-4-one inhibits the reaction [Duloxetine Hydrochloride inhibits the reaction [Rotenone results in increased reactive oxygen species biosynthetic process]], in Neurons, Cell Line, Tumor (PMID 29134401)
- Bibenzyls inhibits the reaction [Rotenone results in increased reactive oxygen species biosynthetic process], in Neurons, Cell Line, Tumor (PMID 28245986)
- Duloxetine Hydrochloride inhibits the reaction [Rotenone results in increased reactive oxygen species biosynthetic process], in Neurons, Cell Line, Tumor (PMID 29134401)
- PARK7 protein affects the reaction [Rotenone results in increased reactive oxygen species biosynthetic process], in HEK293 Cells (PMID 26739068)
- PARK7 protein affects the reaction [UCP0054278 inhibits the reaction [Rotenone results in increased reactive oxygen species biosynthetic process]], in Neurons, Cell Line, Tumor (PMID 22041943)
- [PARK7 protein affects the susceptibility to Rotenone] which affects reactive oxygen species biosynthetic process, in HEK293 Cells (PMID 26739068)
- [Rotenone co-treated with GDNF protein co-treated with BDNF protein] results in increased reactive oxygen species biosynthetic process, in Foreskin, Fibroblasts, Cell Line (PMID 29428530)
- Rotenone inhibits the reaction [Ammonium Chloride results in increased reactive oxygen species biosynthetic process], in Human Umbilical Vein Endothelial Cells (PMID 27867098)
- Rotenone results in increased reactive oxygen species biosynthetic process, in Cell Line, Tumor (PMID 27133439)
- Rotenone results in increased reactive oxygen species biosynthetic process, in Neurons, Cell Line, Tumor (PMID 22041943, 27053302, 27345029)
- Rotenone results in increased reactive oxygen species biosynthetic process, in HEK293 Cells (PMID 26739068)
- SIRT3 protein inhibits the reaction [Rotenone results in increased reactive oxygen species biosynthetic process], in Neurons, Cell Line, Tumor (PMID 27053302)
- UCP0054278 inhibits the reaction [Rotenone results in increased reactive oxygen species biosynthetic process], in Neurons, Cell Line, Tumor (PMID 22041943)
- zinc protoporphyrin inhibits the reaction [Duloxetine Hydrochloride inhibits the reaction [Rotenone results in increased reactive oxygen species biosynthetic process]], in Neurons, Cell Line, Tumor (PMID 29134401)
- 17-(dimethylaminoethylamino)-17-demethoxygeldanamycin inhibits the reaction [Rotenone results in increased reactive oxygen species metabolic process], in Neurons, Cell Line, Tumor (PMID 24304935)
- Acetylcysteine inhibits the reaction [[Rotenone affects reactive oxygen species metabolic process] which results in increased abundance of Reactive Oxygen Species], in Placenta, Cell Line, Tumor, Trophoblasts, Intracellular Space (PMID 32092105)
- ALDH2 protein inhibits the reaction [Rotenone results in increased reactive oxygen species metabolic process], in Cell Line, Tumor (PMID 25263579)
- [Ascorbic Acid co-treated with Rotenone] affects reactive oxygen species metabolic process, in HeLa Cells (PMID 24732427)
- [[Ascorbic Acid co-treated with Rotenone] affects reactive oxygen species metabolic process] which results in decreased abundance of Reactive Oxygen Species, in HeLa Cells (PMID 24732427)
- Ascorbic Acid inhibits the reaction [[[Rotenone co-treated with chromium hexavalent ion] affects reactive oxygen species metabolic process] which results in increased abundance of Reactive Oxygen Species], in HeLa Cells (PMID 24732427)
- baicalin affects the reaction [[Rotenone affects reactive oxygen species metabolic process] which results in increased abundance of Reactive Oxygen Species], in THP-1 Cells (PMID 36446982)
- [ERCC6 protein affects the susceptibility to Rotenone] which affects reactive oxygen species metabolic process, in Fibroblasts, Cells, Cultured (PMID 25136123)
- FBXO22 protein inhibits the reaction [[Rotenone affects reactive oxygen species metabolic process] which results in increased abundance of Reactive Oxygen Species], in Neurons, Cell Line, Tumor (PMID 34182063)
- MZF1 protein inhibits the reaction [[Rotenone affects reactive oxygen species metabolic process] which results in increased abundance of Reactive Oxygen Species], in Neurons, Cell Line, Tumor (PMID 34602532)
- N-(1,3-benzodioxol-5-ylmethyl)-2,6-dichlorobenzamide inhibits the reaction [Rotenone results in increased reactive oxygen species metabolic process], in Cell Line, Tumor (PMID 25263579)
- PHLPP1 protein inhibits the reaction [FBXO22 protein inhibits the reaction [[Rotenone affects reactive oxygen species metabolic process] which results in increased abundance of Reactive Oxygen Species]], in Neurons, Cell Line, Tumor (PMID 34182063)
- PQQ Cofactor inhibits the reaction [Rotenone results in increased reactive oxygen species metabolic process], in Neurons, Cell Line, Tumor (PMID 24755484)
- [Pyruvic Acid co-treated with Uridine co-treated with Ethidium] inhibits the reaction [Rotenone inhibits the reaction [[arsenite affects reactive oxygen species metabolic process] which results in increased abundance of Reactive Oxygen Species]], in U937 Cells (PMID 37659621)
- RBM3 protein affects the reaction [MZF1 protein inhibits the reaction [[Rotenone affects reactive oxygen species metabolic process] which results in increased abundance of Reactive Oxygen Species]], in Neurons, Cell Line, Tumor (PMID 34602532)
- RBM3 protein affects the reaction [[Rotenone affects reactive oxygen species metabolic process] which results in increased abundance of Reactive Oxygen Species], in Neurons, Cell Line, Tumor (PMID 34602532)
- Resveratrol inhibits the reaction [Rotenone results in increased reactive oxygen species metabolic process], in Neurons, Cell Line, Tumor (PMID 24451142)
- Rosiglitazone inhibits the reaction [Rotenone results in increased reactive oxygen species metabolic process], in Neurons, Cell Line, Tumor (PMID 24374061)
- Rotenone affects reactive oxygen species metabolic process, in Placenta, Cell Line, Tumor, Trophoblasts, Intracellular Space (PMID 32092105)
- Rotenone affects reactive oxygen species metabolic process, in Neurons, Cell Line, Tumor (PMID 34182063, 34602532)
- Rotenone affects reactive oxygen species metabolic process, in THP-1 Cells (PMID 36446982)
- [Rotenone affects reactive oxygen species metabolic process] which results in increased abundance of Reactive Oxygen Species, in Placenta, Cell Line, Tumor, Trophoblasts, Intracellular Space (PMID 32092105)
- [Rotenone affects reactive oxygen species metabolic process] which results in increased abundance of Reactive Oxygen Species, in Neurons, Cell Line, Tumor (PMID 34182063, 34602532)
- [Rotenone affects reactive oxygen species metabolic process] which results in increased abundance of Reactive Oxygen Species, in THP-1 Cells (PMID 36446982)
- [Rotenone co-treated with benzo(a)pyrene-1,6-quinone] affects reactive oxygen species metabolic process, in Endothelial Cells, Cell Line (PMID 31953210)
- [[Rotenone co-treated with benzo(a)pyrene-1,6-quinone] affects reactive oxygen species metabolic process] which results in increased abundance of Hydrogen Peroxide, in Endothelial Cells, Cell Line (PMID 31953210)
- [Rotenone co-treated with chromium hexavalent ion] affects reactive oxygen species metabolic process, in HeLa Cells (PMID 24732427)
- [[Rotenone co-treated with chromium hexavalent ion] affects reactive oxygen species metabolic process] which results in increased abundance of Reactive Oxygen Species, in HeLa Cells (PMID 24732427)
- Rotenone inhibits the reaction [Acrolein results in increased reactive oxygen species metabolic process], in Pulmonary Artery, Endothelial Cells, Mitochondria (PMID 22928487)
- Rotenone inhibits the reaction [[arsenite affects reactive oxygen species metabolic process] which results in increased abundance of Reactive Oxygen Species], in U937 Cells (PMID 37659621)
- Rotenone inhibits the reaction [[arsenite affects reactive oxygen species metabolic process] which results in increased abundance of Superoxides], in U937 Cells, Mitochondria (PMID 37659621)
- Rotenone inhibits the reaction [[benzo(a)pyrene-1,6-quinone affects reactive oxygen species metabolic process] which results in increased abundance of Hydrogen Peroxide], in Endothelial Cells, Cell Line, Mitochondria (PMID 31953210)
- Rotenone inhibits the reaction [[evodiamine affects reactive oxygen species metabolic process] which results in increased abundance of Reactive Oxygen Species], in Stomach, Cell Line, Tumor, Intracellular Space (PMID 34808100)
- Rotenone inhibits the reaction [Oxygen deficiency results in increased reactive oxygen species metabolic process], in Skin, Cell Line, Tumor (PMID 23144690)
- Rotenone inhibits the reaction [sodium arsenite results in increased reactive oxygen species metabolic process], in Liver, Cell Line, Transformed (PMID 24188932)
- Rotenone results in increased reactive oxygen species metabolic process, in Neurons, Cell Line, Tumor (PMID 24304935, 24374061, 24451142)
- Rotenone results in increased reactive oxygen species metabolic process, in Cell Line, Tumor (PMID 25263579)
- Rotenone results in increased reactive oxygen species metabolic process, in Hep G2 Cells (PMID 23963993)
- Rotenone affects regulation of ATP metabolic process, in Hep G2 Cells (PMID 27510327)
- [Rotenone affects regulation of ATP metabolic process] which results in decreased abundance of Adenosine Triphosphate, in Hep G2 Cells (PMID 27510327)
- Rotenone affects regulation of cell shape, in Myoblasts, Skeletal, Cells, Cultured (PMID 30673822)
- Rotenone affects regulation of cell size, in Dermis, Fibroblasts, Cell Line (PMID 37394047)
- diphenyleneiodonium promotes the reaction [Rotenone affects regulation of membrane potential], in Jurkat Cells (PMID 19442964)
- ALDH2 protein inhibits the reaction [Rotenone affects regulation of mitochondrial membrane potential], in Cell Line, Tumor (PMID 25263579)
- baicalin affects the reaction [Rotenone affects regulation of mitochondrial membrane potential], in THP-1 Cells, Mitochondria (PMID 36446982)
- DNM1L protein inhibits the reaction [Melatonin inhibits the reaction [Rotenone affects regulation of mitochondrial membrane potential]], in Neurons, Cell Line, Tumor, Mitochondria (PMID 29183837)
- kaempferol inhibits the reaction [Rotenone affects regulation of mitochondrial membrane potential], in Neurons, Cell Line, Tumor, Mitochondria (PMID 20594614)
- Melatonin inhibits the reaction [Rotenone affects regulation of mitochondrial membrane potential], in Neurons, Cell Line, Tumor, Mitochondria (PMID 29183837)
- MIR146A affects the reaction [Rotenone affects regulation of mitochondrial membrane potential], in Cell Line, Tumor, Mitochondria (PMID 32392329)
- MT2A protein inhibits the reaction [Rotenone results in decreased regulation of mitochondrial membrane potential], in HeLa Cells (PMID 16402917)
- N-(1,3-benzodioxol-5-ylmethyl)-2,6-dichlorobenzamide inhibits the reaction [Rotenone affects regulation of mitochondrial membrane potential], in Cell Line, Tumor (PMID 25263579)
- PARK7 protein affects the reaction [Rotenone affects regulation of mitochondrial membrane potential], in HEK293 Cells (PMID 26739068)
- [PARK7 protein affects the susceptibility to Rotenone] which affects regulation of mitochondrial membrane potential, in HEK293 Cells (PMID 26739068)
- Rosiglitazone inhibits the reaction [Rotenone affects regulation of mitochondrial membrane potential], in Neurons, Cell Line, Tumor (PMID 24374061)
- Rotenone affects regulation of mitochondrial membrane potential, in Breast, Cell Line, Tumor (PMID 19777565)
- Rotenone affects regulation of mitochondrial membrane potential, in Jurkat Cells (PMID 19442964)
- Rotenone affects regulation of mitochondrial membrane potential, in U937 Cells (PMID 19442964)
- Rotenone affects regulation of mitochondrial membrane potential, in Neurons, Cell Line, Tumor (PMID 24374061, 27053302)
- Rotenone affects regulation of mitochondrial membrane potential, in Cell Line, Tumor (PMID 25263579)
- Rotenone affects regulation of mitochondrial membrane potential, in Hep G2 Cells (PMID 23963993)
- Rotenone affects regulation of mitochondrial membrane potential, in HEK293 Cells (PMID 26739068)
- Rotenone affects regulation of mitochondrial membrane potential, in Neurons, Cell Line, Tumor, Mitochondria (PMID 20594614, 29183837, 30905860)
- Rotenone affects regulation of mitochondrial membrane potential, in Kidney, Cell Line, Transformed, Mitochondria (PMID 32607615)
- Rotenone affects regulation of mitochondrial membrane potential, in Hep G2 Cells, Mitochondria (PMID 32607615, 34642769)
- Rotenone affects regulation of mitochondrial membrane potential, in Cell Line, Tumor, Mitochondria (PMID 32392329)
- Rotenone affects regulation of mitochondrial membrane potential, in THP-1 Cells, Mitochondria (PMID 36446982)
- Rotenone affects regulation of mitochondrial membrane potential, in Liver, Cell Line, Mitochondria (PMID 37046073)
- Rotenone affects regulation of mitochondrial membrane potential, in Dopaminergic Neurons, Cell Line, Tumor, Mitochondria (PMID 37979659)
- [Rotenone co-treated with GDNF protein co-treated with BDNF protein] affects regulation of mitochondrial membrane potential, in Foreskin, Fibroblasts, Cell Line (PMID 29428530)
- Rotenone inhibits the reaction [Acrolein affects regulation of mitochondrial membrane potential], in Pulmonary Artery, Endothelial Cells, Mitochondria (PMID 22928487)
- Rotenone inhibits the reaction [evodiamine affects regulation of mitochondrial membrane potential], in Stomach, Cell Line, Tumor, Mitochondria (PMID 34808100)
- Rotenone results in decreased regulation of mitochondrial membrane potential, in HeLa Cells (PMID 16402917)
- Rotenone results in decreased regulation of mitochondrial membrane potential, in Brain, Cell Line, Tumor (PMID 11164812)
- Rotenone results in decreased regulation of mitochondrial membrane potential, in Thymus Gland, Cell Line, Tumor (PMID 21223980)
- [Rotenone results in increased regulation of mitochondrial membrane potential] which results in increased expression of OPA1 protein, in Thymus Gland, Cell Line, Tumor (PMID 21223980)
- [Rotenone results in increased regulation of mitochondrial membrane potential] which results in increased expression of SSBP1 protein, in Thymus Gland, Cell Line, Tumor (PMID 21223980)
- SIRT3 protein inhibits the reaction [Rotenone affects regulation of mitochondrial membrane potential], in Neurons, Cell Line, Tumor (PMID 27053302)
- STF 083010 affects the reaction [Rotenone affects regulation of mitochondrial membrane potential], in Neurons, Cell Line, Tumor, Mitochondria (PMID 37482139)
- skullcapflavone II affects the reaction [Rotenone affects regulation of neuron projection development], in Cell Line, Tumor, Neurites (PMID 32913905)
- [Rotenone co-treated with PQQ Cofactor] affects regulation of protein phosphorylation, in Bone Marrow, Cell Line, Tumor (PMID 32860006)
- Rotenone affects regulation of reactive oxygen species biosynthetic process, in Myoblasts, Skeletal, Cells, Cultured (PMID 30673822)
- [Deoxyglucose co-treated with Rotenone] promotes the reaction [[Adenosine Triphosphate deficiency affects regulation of voltage-gated chloride channel activity] which results in decreased export of Chlorides], in HEK293 Cells (PMID 33512997)
- [Deoxyglucose co-treated with Rotenone] promotes the reaction [[Adenosine Triphosphate deficiency affects regulation of voltage-gated chloride channel activity] which results in decreased voltage-gated channel activity], in HEK293 Cells (PMID 33512997)
- [Deoxyglucose co-treated with Rotenone] promotes the reaction [Adenosine Triphosphate deficiency inhibits the reaction [[azaspiracid affects regulation of voltage-gated chloride channel activity] which results in increased export of Chlorides]], in HEK293 Cells (PMID 33512997)
- [Deoxyglucose co-treated with Rotenone] promotes the reaction [Adenosine Triphosphate deficiency inhibits the reaction [[azaspiracid affects regulation of voltage-gated chloride channel activity] which results in increased voltage-gated channel activity]], in HEK293 Cells (PMID 33512997)
- BECN1 protein affects the reaction [Resveratrol inhibits the reaction [Rotenone results in increased release of cytochrome c from mitochondria]], in Neurons, Cell Line, Tumor (PMID 21778691)
- DNM1L protein inhibits the reaction [Melatonin inhibits the reaction [Rotenone results in increased release of cytochrome c from mitochondria]], in Neurons, Cell Line, Tumor (PMID 29183837)
- Melatonin inhibits the reaction [Rotenone results in increased release of cytochrome c from mitochondria], in Neurons, Cell Line, Tumor (PMID 29183837)
- Resveratrol inhibits the reaction [Rotenone results in increased release of cytochrome c from mitochondria], in Neurons, Cell Line, Tumor (PMID 21778691)
- Rotenone results in increased release of cytochrome c from mitochondria, in Neurons, Cell Line, Tumor (PMID 21778691, 29183837)
- [Rotenone co-treated with Antimycin A] results in decreased respiratory electron transport chain, in Monocytes, Cell Line, Tumor (PMID 28013001)
- [[Rotenone co-treated with Antimycin A] results in decreased respiratory electron transport chain] which results in decreased metabolism of Oxygen, in Monocytes, Cell Line, Tumor (PMID 28013001)
- Acetylcysteine inhibits the reaction [Rotenone results in increased response to oxidative stress], in Neurons, Cell Line (PMID 15904944)
- Acetylcysteine inhibits the reaction [Rotenone results in increased response to oxidative stress], in Brain, Cell Line, Tumor (PMID 15120578)
- fraxetin inhibits the reaction [Rotenone results in increased response to oxidative stress], in Neurons, Cell Line (PMID 15904944)
- fraxetin inhibits the reaction [Rotenone results in increased response to oxidative stress], in Brain, Cell Line, Tumor (PMID 15120578)
- MT2A protein inhibits the reaction [Rotenone results in increased response to oxidative stress], in HeLa Cells (PMID 16402917)
- myricetin inhibits the reaction [Rotenone results in increased response to oxidative stress], in Neurons, Cell Line (PMID 15904944)
- Rotenone results in increased response to oxidative stress, in Neurons, Cell Line (PMID 15904944)
- Rotenone results in increased response to oxidative stress, in HeLa Cells (PMID 16402917)
- Rotenone results in increased response to oxidative stress, in Breast, Cell Line, Tumor (PMID 19777565)
- Rotenone results in increased response to oxidative stress, in HL-60 Cells, Mitochondria (PMID 12496265)
- Rotenone results in increased response to oxidative stress, in Thymus Gland, Cell Line, Tumor (PMID 21223980)
- Rotenone results in increased response to oxidative stress, in HEK293 Cells (PMID 21223980)
- Rotenone results in increased response to oxidative stress, in Neurons (PMID 12177198)
- Rotenone results in increased response to oxidative stress, in Brain, Cell Line, Tumor (PMID 15120578)
- Rotenone results in increased S-adenosylmethionine metabolic process, in Myoblasts, Skeletal, Cells, Cultured (PMID 30673822)
- [Rotenone results in increased S-adenosylmethionine metabolic process] which results in decreased abundance of S-Adenosylmethionine, in Myoblasts, Skeletal, Cells, Cultured (PMID 30673822)
- ATG5 protein affects the reaction [kaempferol inhibits the reaction [Rotenone results in increased superoxide anion generation]], in Neurons, Cell Line, Tumor (PMID 20594614)
- kaempferol inhibits the reaction [Rotenone results in increased superoxide anion generation], in Neurons, Cell Line, Tumor (PMID 20594614)
- N-(2-(2-methoxy-6H-dipyrido(2,3-a-3,2-e)pyrrolizin-11-yl)ethyl)-2-furamide affects the reaction [Rotenone results in increased superoxide anion generation], in Astrocytes, Cell Line, Tumor, Mitochondria (PMID 22289031)
- Rotenone affects superoxide anion generation, in Lung, Epithelial Cells, Cell Line, Mitochondria (PMID 32950532)
- [Rotenone affects superoxide anion generation] which results in increased abundance of Superoxides, in Lung, Epithelial Cells, Cell Line, Mitochondria (PMID 32950532)
- Rotenone results in increased superoxide anion generation, in Astrocytes, Cell Line, Tumor, Mitochondria (PMID 22289031)
- Rotenone results in increased superoxide anion generation, in Neurons, Cell Line, Tumor (PMID 20594614)
- 2-(2-amino-3-methoxyphenyl)-4H-1-benzopyran-4-one inhibits the reaction [PQQ Cofactor inhibits the reaction [Rotenone results in decreased superoxide dismutase activity]], in Neurons, Cell Line, Tumor (PMID 24755484)
- GAPDH protein polymorphism promotes the reaction [Rotenone results in decreased superoxide dismutase activity], in Neurons, Cell Line, Tumor (PMID 29886133)
- PQQ Cofactor inhibits the reaction [Rotenone results in decreased superoxide dismutase activity], in Neurons, Cell Line, Tumor (PMID 24755484)
- Rotenone results in decreased superoxide dismutase activity, in Neurons, Cell Line, Tumor (PMID 24755484, 27053302, 29886133)
- Rotenone results in decreased superoxide dismutase activity, in Hep G2 Cells (PMID 23963993)
- SIRT3 protein inhibits the reaction [Rotenone results in decreased superoxide dismutase activity], in Neurons, Cell Line, Tumor (PMID 27053302)
